ModelSEED model template for archaea, version 6. Each reaction is followed by the functional roles that bring it into a model.

Muconolactone <=> H+ + cis,cis-Muconate (rxn02782; conditional)
  requires: Muconate cycloisomerase (EC 5.5.1.1)
Muconolactone <=> 3-oxoadipate-enol-lactone (rxn02971; conditional)
  requires: Muconolactone isomerase (EC 5.3.3.4)

These steps belong to the pathway Metabolism of Aromatic Compounds.